Organism: Homo sapiens
General function: Involved in metal ion binding
Specific function: Binds and deliver cytosolic copper to the copper ATPase proteins. May be important in cellular antioxidant defense.
Domains: HMA (PF00403)

Pathways:
Mineral absorption (map04978)

Associated metabolites:
Copper

Gene Ontology:
Biological process: copper ion transport; cellular copper ion homeostasis; response to oxidative stress
Cellular component: cytosol
Function: ion binding; cation binding; metal ion binding; binding
Molecular function: copper chaperone activity
Process: transport; establishment of localization; metal ion transport; cation transport; ion transport

References:
PMID 14702039, PMID 15489334, PMID 9083055, PMID 12594858, PMID 10966647

Protein: Copper transport protein ATOX1 (gene ATOX1, UniProt O00244, HMDBP02594, locus 5q32); also called Metal transport protein ATX1